Rabggta (MGI:MGI:1860443)
GO-CAM causal activity model. Organism: Mus musculus.

Annotated activities:
- Rabggta has Rab geranylgeranyltransferase activity [PMID 10737774]
- Rabggta acts causally upstream of or within protein geranylgeranylation [PMID 10737774]